Ppp1r7 (MGI:MGI:1913635)
Organism: Mus musculus
Type: Gene Ontology causal activity model

Annotated activities:
- Ppp1r7 acts causally upstream of or within chromosome segregation [PMID 22801782]
- Ppp1r7 has protein phosphatase regulator activity [GO_REF:0000008]
Other statements:
- Ppp1r7 (located in chromosome) [GO_REF:0000008]